Organism: Erwinia tasmaniensis (strain DSM 17950 / CFBP 7177 / CIP 109463 / NCPPB 4357 / Et1/99)

Sub-pathway: dimethylallyl diphosphate from (2E)-4-hydroxy-3-methylbutenyl diphosphate
Step 1 of 1: 4-hydroxy-3-methylbut-2-enyl diphosphate reductase, gene ispH (ETA_07150), UniProt B2VH04, EC 1.17.7.4
  isopentenyl diphosphate + 2 oxidized [2Fe-2S]-[ferredoxin] + H2O = (2E)-4-hydroxy-3-methylbut-2-enyl diphosphate + 2 reduced [2Fe-2S]-[ferredoxin] + 2 H(+) [RHEA:24488]
  dimethylallyl diphosphate + 2 oxidized [2Fe-2S]-[ferredoxin] + H2O = (2E)-4-hydroxy-3-methylbut-2-enyl diphosphate + 2 reduced [2Fe-2S]-[ferredoxin] + 2 H(+) [RHEA:24825]
  Cofactors: [4Fe-4S] cluster
  Function: Catalyzes the conversion of 1-hydroxy-2-methyl-2-(E)-butenyl 4-diphosphate (HMBPP) into a mixture of isopentenyl diphosphate (IPP) and dimethylallyl diphosphate (DMAPP). Acts in the terminal step of the DOXP/MEP pathway for isoprenoid precursor biosynthesis.
  Evidence for the pathway: by sequence model

Pathway: dimethylallyl diphosphate biosynthesis (isoprenoid biosynthesis) in Erwinia tasmaniensis (strain DSM 17950 / CFBP 7177 / CIP 109463 / NCPPB 4357 / Et1/99).
